USPs and NFKB signaling pathway
Ubiquitin-specific protease: an emerging key player in cardiomyopathy. Danlei Li, et al. Cell Commun Signal. 2025;23(NA). PMC11921692, F1

USPs and NF-κB signaling pathway. NF-κB signaling is activated via canonical or noncanonical pathway. A The canonical pathway is activated by stimulation of TLRs and TNFRs. TLRs recruits MyD88 to form a complex with IRAK1 and IRAK4. Then IRAK1 interacts with E3 ligase TRAF6. TRAF6 functions with E2 enzymes to promote K63-linked polyubiquitination of target proteins, including TRAF6 itself. Ubiquitinated TRAF6 subsequently recruits TAK1 and TABs, which then activates the IKK complex. IKK complex phosphorylates the inhibitory NF-κB subunit IκB, leading to IκB ubiquitination through the SCFβTrCP ligase-dependent proteasome degradation. As a result, NF-κB members NF-κB1 (also named p50), RelA (also named p65), and c-Rel are released and translocated from the cytoplasm to the nucleus for DNA binding and regulation of downstream gene expression. While TNFRs recruit the E3 ligases c-IAP1 and c-IAP2 to promote Lys63 polyubiquitylation of RIP1 and themselves to form a platform with TRAF2/5. This platform interacts with TAK1-TABs complex for further NF-κB activation. Thus, the TAK1-TABs complex is critical for TLRs and TNFRs mediated NF-κB canonical signaling activation. B The noncanonical pathways is mainly dependent on the activation of NF-κB2 (p100)/ RelB complex, which specifically responds to TNFRs receptors such as BAFF and CD40 and recruitment of TRAF2 and TRAF3. The receptor complex interacts with TBK1 and phosphorylates NIK. Ikkα is activated by NIK to phosphorylates p100. Then, p100 is processed to its active form, p52 and translates to the nucleus with RelB for target genes expression. Different USPs mediate deubiquitylations in the process of NF-κB canonical and noncanonical pathways. NF-κB, Nuclear factor-κB; TLRs, Toll-like receptors; TNFRs, tumor Necrosis Factor Receptors; IRAK1/4, Interleukin-1 receptor-associated kinase1/4; TRAF2/3/5/6; TNFR-associated factor 2/3/5/6; TAK1, TGFβ-activated kinase 1; TAB, TAK1-binding protein; TRADD, TNFR1-associated DEATH domain protein; c-IAP1/2, cellular inhibitor of apoptosis 1/2; RIPK1, receptor-interacting protein kinase 1; IKK, NF-κB (IκB) kinase; NIK, NF-κB-inducing kinase; TBK1, TANK-binding kinase 1; BAFF, B-cell activating factor belonging to TNF family; SCFβTRCP, Skp–cullin–F-box–βTRCP; CYLD, cylindromatosis; OTUB1, OTU Deubiquitinase, Ubiquitin Aldehyde Binding 1; USP4/7, Ubiquitin-specific protease 4/7; Ub, ubiquitin; P, phosphorylation

Automatic matches of the figure's words to Homo sapiens gene names (unchecked): MYD88, TRADD, IRAK1, IRAK4, RIPK1, TRAF6, TRAF2, USP4, CYLD, TAB2, USP19, USP18, USP10, TRAF3, USP11, USP25, USP7, USP15, RELB
